a 2-acyl-sn-glycero-3-phosphocholine + a 1,2-diacyl-sn-glycero-3-phosphoethanolamine = a 1-acyl-sn-glycero-3-phosphoethanolamine + a 1,2-diacyl-sn-glycero-3-phosphocholine
Rhea reaction RHEA:78163

Left side:
- a 2-acyl-sn-glycero-3-phosphocholine [2-acyl-sn-glycero-3-phosphocholine]: CHEBI:57875; formula C9H19NO7PR, charge 0; SMILES [1*]C(=O)O[C@H](CO)COP(=O)([O-])OCC[N+](C)(C)C
- a 1,2-diacyl-sn-glycero-3-phosphoethanolamine [1,2-diacyl-sn-glycero-3-phosphoethanolamine zwitterion]: CHEBI:64612; formula C7H12NO8PR2, charge 0; SMILES [1*]C(=O)OC[C@H](COP(=O)([O-])OCC[NH3+])OC([2*])=O
Right side:
- a 1-acyl-sn-glycero-3-phosphoethanolamine [1-acyl-sn-glycero-3-phosphoethanolamine zwitterion]: CHEBI:64381; formula C6H13NO7PR, charge 0; SMILES [1*]C(=O)OC[C@@H](O)COP(=O)([O-])OCC[NH3+]
- a 1,2-diacyl-sn-glycero-3-phosphocholine [1,2-diacyl-sn-glycero-3-phosphocholine]: CHEBI:57643; formula C10H18NO8PR2, charge 0; SMILES [1*]C(=O)OC[C@H](COP(=O)([O-])OCC[N+](C)(C)C)OC([2*])=O
Reaction SMILES (left to right): [1*]C(=O)O[C@H](CO)COP(=O)([O-])OCC[N+](C)(C)C.[1*]C(=O)OC[C@H](COP(=O)([O-])OCC[NH3+])OC([2*])=O>>[1*]C(=O)OC[C@@H](O)COP(=O)([O-])OCC[NH3+].[1*]C(=O)OC[C@]([H])(COP(=O)([O-])OCC[N+](C)(C)C)OC([2*])=O
Status: preliminary, chemically balanced.
Comment: This acyltransferase activity occurs with short chain phospholipids.

Literature: PMID:22605381
